MNXR153568: Ferrichrome Fe(III)-loading reaction (spontaneous)

Reaction: deferrichrome (MNXM1107427) + Fe(3+) (MNXM1370984) = 3 H(+) (MNXM1) + Ferrichrome (MNXM733434)
Mass and charge balanced.
Compounds:
- deferrichrome (MNXM1107427; chebi:90132), C27H45N9O12, charge 0, SMILES CC(=O)N(O)CCC[C@@H]1NC(=O)CNC(=O)CNC(=O)CNC(=O)[C@H](CCCN(O)C(C)=O)NC(=O)[C@H](CCCN(O)C(C)=O)NC1=O
- Fe(3+) (MNXM1370984; chebi:29034), Fe, charge 3, SMILES [Fe+3]
- H(+) (MNXM1; mnx:PROTON), H, charge 1, SMILES [H+]
- Ferrichrome (MNXM733434; biggM:fecrm), C27H42FeN9O12, charge 0, SMILES CC1=[O+][Fe-3]2345ON1CCC[C@@H]1NC(=O)CNC(=O)CNC(=O)CNC(=O)[C@H](CCCN(O2)C(C)=[O+]3)NC(=O)[C@H](CCCN(O4)C(C)=[O+]5)NC1=O

The same reaction in each source database:
- BiGG FECRMexs (Ferrichrome Fe(III)-loading reaction (spontaneous)): Ferrichrome = Iron (Fe3+) + Ferrichrome minus Fe(III)
